Organism: Bacillus pumilus (strain SAFR-032)

Sub-pathway: GMP from XMP (L-Gln route)
Step 1 of 1: GMP synthase [glutamine-hydrolyzing], gene guaA (BPUM_0548), UniProt A8FAH5, EC 6.3.5.2
  XMP + L-glutamine + ATP + H2O = GMP + L-glutamate + AMP + diphosphate + 2 H(+) [RHEA:11680]
  Function: Catalyzes the synthesis of GMP from XMP.
  Evidence for the pathway: by sequence model

Pathway: GMP biosynthesis (purine metabolism) in Bacillus pumilus (strain SAFR-032).
